Organism: Homo sapiens

Steps in order:

Step 1. iRHOM2 transports ADAM17 from ER to the Golgi-network
Equation: ADAM17(1-824) [endoplasmic reticulum lumen] -> ADAM17(1-824) [Golgi membrane]
Catalysed by: iRHOM2 (RHBDF2) [endoplasmic reticulum membrane], cargo receptor activity
In mice, inactive rhomboid protein 2 (iRHOM2) has been shown to be required for disintegrin and metalloproteinase domain-containing protein 17's (ADAM17) exit from the ER (Cavadas et al. 2017), through the trans-Golgi network and on to the plasma membrane (Adrain et al. 2012, McIlwain et al. 2012, Issuree et al. 2013, Cavadas et al. 2017).
Evidence (PubMed): 22246778, 29045841, 22246777, 23348744
Next: step 2

Step 2. FURIN cleaves ADAM17
Equation: ADAM17(1-824) -> ADAM17(215-824) + ADAM17(1-214)
Compartment: Golgi membrane
Catalysed by: Furin, serine-type endopeptidase activity (EC 3.4.21.-)
Disintegrin and metalloproteinase domain-containing protein 17 (ADAM17) is a type I transmembrane protein that consist of an N-terminal signal sequence followed by a prodomain, a metalloproteinase (catalytic) domain, a disintegrin domain, an EGF-like (cysteine-rich) domain, a single transmembrane domain and a cytoplasmic domain (Scheller et al. 2011, Lambrecht et al. 2018). While ADAM17 is being transported through the trans-Golgi network, FURIN cleaves the prodomain region of ADAM17 releasing the inhibitory part (Milla et al. 1999, Gonzales et al. 2004, Wong et al. 2015) and leaving the catalytically-active form (ADAM17(215-827) (Srour et al. 2003, Endres et al. 2003, Adrain et al. 2012, McIlwain et al. 2012, Wong et al. 2015).
Evidence (PubMed): 22246778, 22246777, 21752713, 12755693, 30242265, 14623079, 25795784
Next: step 3

Step 3. ADAM17 binds Zn2+
Equation: Zn2+ + ADAM17(215-824) -> ADAM17(215-827):Zn2+
Compartment: Golgi membrane
A crystallography study revealed that disintegrin and metalloproteinase domain-containing protein 17 (ADAM17) requires Zinc as a cofactor to function properly (Maskos et al. 1998).
Where:
  ADAM17(215-827):Zn2+ = complex of Zn2+, ADAM17(215-824)
Evidence (PubMed): 9520379
Next: step 4

Step 4. iRHOM2 transports ADAM17:Zn2+ from Golgi to the plasma membrane
Equation: ADAM17(215-827):Zn2+ [Golgi membrane] -> ADAM17(215-827):Zn2+ [plasma membrane]
Catalysed by: iRHOM2 (RHBDF2) [Golgi lumen], cargo receptor activity
In mice, inactive rhomboid protein 2 (iRHOM2) has been shown to be required for disintegrin and metalloproteinase domain-containing protein 17's (ADAM17) exit from the ER (Cavadas et al. 2017), through the trans-Golgi network and on to the plasma membrane (Adrain et al. 2012, McIlwain et al. 2012, Issuree et al. 2013, Cavadas et al. 2017).
Evidence (PubMed): 22246778, 29045841, 22246777, 23348744
Next: step 5

Step 5. PLK2, MAPK14 phosphorylate ADAM17
Equation: ADAM17(215-827):Zn2+ [plasma membrane] + 2 ATP [cytosol] -> 2 ADP [cytosol] + p-S,T-ADAM17(215-827):Zn2+ [plasma membrane]
Catalysed by: PLK2, MAPK14 [cytosol], protein serine/threonine kinase activity (EC 2.7.11.-)
The phosphorylation of disintegrin and metalloproteinase domain-containing protein 17 (ADAM17) by PLK2 and MAPKs has been determined by direct and indirect experiments (Müllberg et al. 1993, Schwarz et al. 2014, Fan and Derynck 1999; Gechtman et al. 1999; Díaz-Rodríguez et al. 2002; Fan, Turck, and Derynck 2003 & Xu and Derynck 2010). Specifically, the phosphorylation at residues Thr735 (Díaz-Rodríguez et al. 2002 & Xu and Derynck 2010) and Ser819 is required for ectodomains shedding.
Where:
  p-S,T-ADAM17(215-827):Zn2+ = complex of Zn2+, ADAM17(215-827):Zn2+
  PLK2, MAPK14 = any of PLK2, p-T180,Y182-MAPK14
  p-T180,Y182-MAPK14: with O-phospho-L-threonine at 180, O4'-phospho-L-tyrosine at 182
Evidence (PubMed): 10497257, 12621058, 20188673, 12058067, 24338472, 10601018
Next: step 7

Step 6. CD163 gene produces CD163 protein
Equation: CD163 gene [nucleolus] -> CD163 [plasma membrane]
Positive regulators: Glucocorticoid, IL6, IL10 [extracellular region]
The CD163 gene encodes scavenger receptor cysteine-rich type 1 protein M130 (CD163) which functions at the plasma membrane of macrophages (Etzerodt & Moestrup 2013). Glucocorticoid, interleukin (IL)-6 and IL-10 are some of the most potent stimulators of CD163 expression (Petra Högger et al. 1998, P Högger et al. 1998, Van den Heuvel et al. 1999, Buechler et al. 2000 & Sulahian et al. 2000, ). For simplicity, the steps involed in transcription and translation have been omitted.
Where:
  Glucocorticoid, IL6, IL10 = any of glucocorticoid, IL10, IL6
Evidence (PubMed): 22900885, 8921966, 10648003, 10975989, 9523318
Next: step 7

Step 7. p-S,T-ADAM17(215-827):Zn2+ cleaves CD163
Equation: CD163 [plasma membrane] -> CD163(1051-1156) [plasma membrane] + CD163(42-1050) [extracellular region]
Catalysed by: p-S,T-ADAM17(215-827):Zn2+ [plasma membrane], metallopeptidase activity
The scavenger receptor cysteine-rich type 1 (CD163) is a transmembrane macrophage protein which upon cleavage, leads to the release of a soluble form (sCD163, CD163(42-1050)) (Droste, Sorg, and Högger 1999 and Hintz et al. 2002). The inflammation-responsive protease ADAM17 can mediate the cleavage of CD163 to release sCD163 (Etzerodt et al. 2010 & Etzerodt et al. 2014).
Evidence (PubMed): 24275664, 10066432, 20807704
Next: step 8

Step 8. sCD163 translocates from extracellular region to cytosol
Equation: CD163(42-1050) [extracellular region] -> CD163(42-1050) [cytosol]
Solube CD163 (sCD163) is taken up by T-cells from the circulation by an unknown mechanism (Timmermann et al. 2004).
Evidence (PubMed): 15479433
Next: step 9

Step 9. sCD163 binds MYH9 in T-cells
Equation: MYH9 + CD163(42-1050) -> sCD163:MYH9
Compartment: cytosol
The soluble form of CD163 (sCD163) has been suggested to inhibit activated T-lymphocyte proliferation (P Högger & Sorg 2001) by potentially binding to a non-muscle myosin heavy chain type a (MYH9) (Timmermann et al. 2004, Hou et al. 2019).
Where:
  sCD163:MYH9 = complex of MYH9, CD163(42-1050)
Evidence (PubMed): 11688984, 15479433

Members (9): ADAM17, CD163, FURIN, IL10, IL6, MAPK14, MYH9, PLK2, RHBDF2

Name of the pathway: CD163 mediating an anti-inflammatory response
Reactome R-HSA-9662834; GO: negative regulation of inflammatory response to antigenic stimulus (GO:0002862)

Parent pathway: Anti-inflammatory response favouring Leishmania parasite infection

High expression of the membrane protein CD163 in macrophages is a characteristic of tissues responding to inflammation elicited either by an intracellular pathogen infection (such as Mycobacterium leprae or Leishmania spp.) or due to an acute or chronic inflammatory disorder. The soluble form of this molecule, sCD163, is considered to be a potential inflammation biomarker and a therapeutic target; sCD163 is formed from the increased shedding of CD163 mediated by the tumor necrosis factor-α (TNF-α) cleaving enzyme, ADAM17 (Etzerodt & Moestrup 2013, Silva et al. 2017). The biological function of sCD163 is not yet clear, although several possible functions have been proposed: opsonization of Staphylococcus aureus, inhibition of T-cell proliferation and inhibition of tumor necrosis factor-like weak inducer of apoptosis (TWEAK) (Tran et al. 2005).
Evidence (PubMed): 22900885, 28355218, 15611130